# hsa-miR-17-3p

Organism: Homo sapiens
Source: DIANA-TarBase

Experimentally supported targets (888):
ABCA3, ABCC1, ABCF1, ABI1, ABL2, ACAD9, ACADVL, ACBD3, ACLY, ACOX3, ACTR1A, ACTR2, ACVR1, ACVRL1, ADAM15, ADAMTS9, ADAR, ADD1, ADISSP, ADNP, ADORA2A, AFAP1L1, AFDN, AFF4, AGO2,
AHCYL2, AHNAK, AKAP11, AKAP12, ALAS1, ALDOA, ALG3, ALKBH5, AMFR, ANKHD1-EIF4EBP3, ANKRD13A, ANKRD52, ANLN, ANO6, AP1B1, AP1G1, AP3D1, APC, APOL2, APOL3, APRT, AREL1, ARF1, ARF3, ARFGEF2,
ARHGAP29, ARHGAP31, ARHGDIB, ARHGEF10, ARHGEF18, ARHGEF2, ARHGEF28, ARHGEF7, ARMC6, ARMC8, ARPC5L, ARPP19, ARVCF, ASAP2, ASB8, ASB9, ASPH, ATG13, ATG9A, ATP11A, ATP2A3, ATP2B4, ATXN1L, AUTS2, AVL9,
BABAM2, BAG3, BAP1, BCAM, BCAR1, BCKDK, BCL2L11, BCL2L13, BCR, BEX3, BICD1, BICD2, BIRC5, BIRC6, BLOC1S1, BLTP1, BLTP2, BMP4, BMP6, BOK, C11orf24, C2CD4A, CAD, CALCRL, CANX,
CAPN1, CARD11, CASC3, CASP2, CAVIN1, CBX5, CCDC28B, CCDC6, CCN1, CCNB1, CCNG1, CCNI, CCNJL, CCT7, CD151, CD44, CD47, CD55, CDC42, CDC42BPB, CDH13, CDK4, CDKN1A, CDYL2, CEBPG,
CELF1, CELF2, CEMIP, CEP164, CHD4, CHD8, CHST14, CIC, CIT, CIZ1, CKAP4, CKAP5, CKB, CLASP2, CLSTN1, CLTC, CLU, CMIP, CNNM3, CNOT1, CNOT2, CNP, CNTROB, COASY, COG3,
COL3A1, COMMD2, COMMD6, COPA, COPB1, CORO7, COTL1, CREBZF, CRIM1, CRKL, CRTAP, CSDE1, CSF1, CTBP2, CTNNA1, CTNNB1, CTSF, CUTA, CYB561, DAB2IP, DAG1, DAP3, DAZAP2, DCBLD2, DCHS1,
DCP2, DDR1, DDX3X, DDX3Y, DDX42, DDX46, DDX5, DDX54, DELE1, DENND5A, DERL3, DESI2, DHRS3, DHX38, DICER1, DIDO1, DIPK2B, DLAT, DMTN, DNAAF5, DNAJA1, DNAJC11, DNM2, DNMBP, DOCK4,
DOCK6, DOT1L, DPM2, DPYSL2, DYM, DYNC1H1, DYNC1LI2, DYNLL1, DYSF, DZIP1, ECE1, EGLN2, EHD4, EI24, EID1, EIF2S2, EIF3A, EIF3D, EIF4EBP1, EIF4G1, EIF4G3, EIF4H, ELF4, ELP2, EMC1,
EML3, EMP1, ENPP2, ENSG00000255103, EP300, EPHB2, EPN2, EPRS1, ERBIN, ERCC2, ERLEC1, ETFA, ETNK2, ETS1, ETV1, EXOC4, FADS1, FAM120A, FAM168B, FAM171A1, FAM199X, FAM221A, FANCI, FARP1, FARSA,
FBN1, FBN2, FBRS, FBXL18, FBXL5, FBXO21, FBXO25, FBXO34, FCGRT, FEN1, FERMT2, FEZ1, FGFR1, FIBP, FKBP4, FKRP, FLI1, FLNA, FLNB, FLNC, FLRT2, FN1, FOXC2, FOXK1, FOXO1,
FOXP1, FSCN1, FTO, FURIN, FUT1, FXR1, FZD4, FZR1, GABBR2, GAK, GAS6, GASK1B, GBF1, GCC1, GEMIN7, GID8, GIMAP4, GINS1, GLG1, GLMP, GLO1, GNAI3, GNAS, GOLGA3, GOSR2,
GPAA1, GPR107, GPR4, GPS1, GREM1, GRIN3B, GRINA, GSN, GTF2H1, GTF3A, GUCD1, H1-0, H2AC7, H2AC8, H2AJ, H2BC14, H3C11, H3C2, H3C3, H3C6, H3C7, HAGH, HBP1, HCFC1R1, HDAC2,
HDLBP, HECTD1, HECTD3, HELLS, HGS, HIC1, HID1, HIGD1A, HIPK1, HIPK2, HIPK3, HK1, HMGA2, HNRNPL, HNRNPUL1, HNRNPUL2, HPCAL1, HS2ST1, HSPA9, HSPBP1, HTT, HYAL2, HYOU1, IBA57, ICAM1,
ICAM2, IER2, IGFBP2, IGFBP6, IKZF5, IL24, IL33R, INCENP, INF2, INO80D, INPPL1, INTS15, IQGAP1, ITGB3, ITGB8, ITPR2, JADE1, JARID2, JCAD, JUP, KARS1, KAT6A, KAT7, KCTD12, KCTD2,
KDM1A, KDM2A, KDM4A, KEAP1, KIAA1549, KIAA2013, KIF1B, KIF1C, KIFC1, KIFC2, KIFC3, KLF10, KLF13, KLHL22, KLHL36, KLHL7, KMT2D, KPNA2, KRT18, LAMB1, LDLR, LDLRAD4, LENG8, LETM1, LILRB1,
LITAF, LMNA, LMNB1, LONP1, LONP2, LPGAT1, LPIN2, LPP, LRP1, LRRC32, LRRC8A, LRRFIP1, LSM14A, LTA4H, LTBP2, LY75, LYPLA1, LYSMD2, MACF1, MAFK, MAGEF1, MAP1B, MAP2K1, MAP2K2, MAP4,
MAP4K2, MARCKS, MARK3, MARS1, MBD4, MBOAT7, MCAM, MCM4, MCRIP1, MDH1, MDM2, MECOM, MECR, MED13L, MEF2A, METTL13, MGA, MGAT4B, MGP, MICU1, MIDN, MKNK2, MLXIPL, MMP1, MMRN2,
MOB1A, MOGS, MOV10L1, MPDZ, MPP1, MPRIP, MPZL1, MRPL23, MRPL44, MRPS16, MRPS2, MRPS26, MRPS5, MSANTD4, MSN, MTAP, MTCL2, MTHFD2, MTRR, MVP, MYBBP1A, MYC, MYCBP2, MYD88, MYH9,
MYO10, MYO1C, MYO1E, MYZAP, NAB2, NAGA, NAP1L4, NARF, NAV1, NBR1, NCDN, NCKAP1, NCOA4, NCOA6, NCOR1, NCOR2, NCS1, NDRG4, NDUFA10, NECTIN1, NEDD8, NELFCD, NES, NF2, NFAT5,
NFIB, NFIC, NFKBIL1, NIBAN1, NID1, NIN, NOL6, NOTCH1, NOVA1, NPLOC4, NPTN, NPTX2, NR2F2, NRP2, NSD1, NSMAF, NT5C3B, NT5E, NUBP2, NUDT18, NUMA1, NUMB, NUP62, NUSAP1, NXN,
OGG1, OPTN, ORAI2, PABPC1, PAFAH1B2, PALM2AKAP2, PALS2, PAM, PAQR8, PARD6G-AS1, PARP14, PARVA, PCDH1, PCDH17, PCGF2, PCNA, PCNX1, PDCD6, PDE12, PDE4B, PDE4D, PEA15, PEAR1, PECAM1, PEG10,
PEX26, PFKL, PGAM1, PGF, PHB1, PHC2, PHETA2, PHF3, PHIP, PHLDA1, PHLDA3, PHLDB1, PI4KA, PICALM, PITRM1, PKNOX1, PLA2G15, PLBD2, PLEC, PLEKHA5, PLEKHM2, PLXNA1, PLXNA4, PLXND1, PML,
PNMA1, PODXL2, POLDIP2, POLR1B, POLR2A, POLR3D, POMGNT2, POU2AF1, POU2F2, PPARD, PPP1CA, PPP1R37, PPP1R3B, PPP1R8, PPP4R1, PPP6R2, PPTC7, PRAG1, PRELID1, PRKCH, PRKDC, PRMT2, PRPF31, PRPF8, PRRC2B,
PRRC2C, PRXL2B, PSMA1, PSMD2, PSMD4, PSMD7, PSMD8, PSME3, PSMF1, PTBP1, PTGFRN, PTPN14, PTPRA, PTTG1IP, PURA, PXDN, QRICH1, QSOX1, RAB11A, RAB1A, RAB35, RABL3, RAC2, RAD23A, RADX,
RAE1, RAF1, RAI14, RALBP1, RALGAPA2, RAPGEF1, RAPGEF2, RAPH1, RARG, RB1CC1, RBFA, RBFOX2, RBM12, RBM14, RBM38, RCHY1, REEP5, RERE, RFLNB, RGL1, RHBDD3, RIC8A, RIN2, RIT1, RNF10,
RNF11, RNF144B, RNF167, RNF19A, RNF213, RNF26, RNF7, ROBO4, RPL13, RPL13A, RPP25L, RRAS, RSL1D1, RTN2, RTN4, RUNX1T1, S1PR1, SACK1G, SACS, SAMD12, SAMD4B, SAP18, SARS1, SBNO2, SCAMP2,
SCAP, SCARB1, SCARB2, SCARF2, SCYL1, SDHB, SEC22C, SEC23IP, SEC31A, SEPTIN2, SETD5, SF3B5, SH2B3, SH3BP5L, SH3PXD2A, SH3PXD2B, SH3TC1, SHC1, SHROOM2, SKA1, SKI, SLAIN2, SLC16A7, SLC18B1, SLC25A13,
SLC25A24, SLC35F2, SLC35F5, SLC38A2, SLC39A3, SLC39A7, SLC7A11, SLFN11, SMAD3, SMARCA4, SMC1A, SMG5, SMIM14, SMTN, SMU1, SMURF1, SMURF2, SNRNP40, SNTA1, SNX3, SON, SOS2, SP100, SPARC, SPATS2,
SPATS2L, SPOCD1, SPTAN1, SPTBN1, SRC, SRPK2, SRPX, SRSF11, SSRP1, SSU72, STAB1, STAM2, STARD8, STAT2, STAT3, STAU1, STIM1, STING1, STRAP, STRIP1, STRN4, STX10, SYMPK, SYNE1, SYNE2,
SYNE3, SYNJ2, SYNPO, TACC1, TADA3, TAF5L, TAOK2, TATDN2, TBCC, TBL3, TCF25, TEKT2, TENM3, TERF2, TFDP1, TGFBR2, TGIF1, TGOLN2, THOP1, TIA1, TICAM1, TLN1, TM2D2, TMBIM6, TMEM109,
TMEM123, TMEM219, TMF1, TNFRSF12A, TNFRSF1B, TNFSF15, TNRC18, TNS3, TOMM22, TOMM34, TOR4A, TOX2, TPM2, TPM4, TPR, TPT1, TRABD, TRIM47, TRIM8, TRIO, TRRAP, TSPAN12, TSPAN14, TSPYL1, TTC1,
TTC13, TTC17, TTL, TUBB6, TXN2, TXNRD2, UACA, UBA1, UBAP2, UBAP2L, UBE2G1, UBE2G2, UBE2H, UBE2M, UBE2Z, UBN1, UBXN4, UBXN6, UCHL1, UGCG, UNC119B, UQCRFS1, URM1, USP22, USP25,
USP42, USP7, USP9X, UTRN, VAMP5, VANGL1, VASP, VAT1, VCL, VGLL4, VIM, VKORC1L1, VPS51, VTA1, WASF2, WBP1L, WDFY3, WDR13, WDR20, WNK1, WNT2B, WNT5A, WRNIP1, WSB1, WTAP,
XPO1, XPO6, XXYLT1, XYLT2, YIPF3, YIPF5, YKT6, YOD1, YWHAG, YWHAQ, YWHAZ, YY1, ZBED1, ZBED3, ZBTB45, ZBTB47, ZC3H13, ZCCHC2, ZDHHC5, ZDHHC8, ZEB2, ZFAND5, ZFHX3, ZFP36L2, ZFP64,
ZFP91, ZFYVE21, ZMYM3, ZNF207, ZNF217, ZNF281, ZNF358, ZNF449, ZNF483, ZNF521, ZNF558, ZNF561, ZNF598
